Pathway: pimeloyl-CoA biosynthesis
Organism: Fibrobacter succinogenes (strain ATCC 19169 / S85)

Class: Metabolic intermediate metabolism

Sub-pathway: pimeloyl-CoA from pimelate
Step 1 of 1: 6-carboxyhexanoate--CoA ligase, gene bioW (Fisuc_2956), UniProt C9RPK4, EC 6.2.1.14
  heptanedioate + ATP + CoA = 6-carboxyhexanoyl-CoA + AMP + diphosphate [RHEA:14781]
  Cofactors: Mg(2+)
  Evidence for the pathway: by sequence model
